alpha-pinene (part 23 of 25)
Homo sapiens, Comparative Toxicogenomics Database, MeSH C005451

- [Acrolein co-treated with methacrylaldehyde co-treated with alpha-pinene co-treated with Ozone] results in increased oxidation of TRAPPC11 mRNA (PMID 32699268)
- [Air Pollutants results in increased abundance of [Acrolein co-treated with methacrylaldehyde co-treated with alpha-pinene co-treated with Ozone]] which results in increased oxidation of TRAPPC11 mRNA (PMID 32699268)
- [Acrolein co-treated with methacrylaldehyde co-treated with alpha-pinene co-treated with Ozone] results in decreased expression of TRIB1 mRNA (PMID 32699268)
- [Air Pollutants results in increased abundance of [Acrolein co-treated with methacrylaldehyde co-treated with alpha-pinene co-treated with Ozone]] which results in decreased expression of TRIB1 mRNA (PMID 32699268)
- [Acrolein co-treated with methacrylaldehyde co-treated with alpha-pinene co-treated with Ozone] results in decreased expression of TRIM11 mRNA (PMID 32699268)
- [Air Pollutants results in increased abundance of [Acrolein co-treated with methacrylaldehyde co-treated with alpha-pinene co-treated with Ozone]] which results in decreased expression of TRIM11 mRNA (PMID 32699268)
- [Acrolein co-treated with methacrylaldehyde co-treated with alpha-pinene co-treated with Ozone] results in decreased expression of TRIM25 mRNA (PMID 32699268)
- [Air Pollutants results in increased abundance of [Acrolein co-treated with methacrylaldehyde co-treated with alpha-pinene co-treated with Ozone]] which results in decreased expression of TRIM25 mRNA (PMID 32699268)
- [Acrolein co-treated with methacrylaldehyde co-treated with alpha-pinene co-treated with Ozone] results in decreased expression of and results in increased oxidation of TRIM39 mRNA (PMID 32699268)
- [Air Pollutants results in increased abundance of [Acrolein co-treated with methacrylaldehyde co-treated with alpha-pinene co-treated with Ozone]] which results in decreased expression of and results in increased oxidation of TRIM39 mRNA (PMID 32699268)
- [Acrolein co-treated with methacrylaldehyde co-treated with alpha-pinene co-treated with Ozone] results in increased oxidation of TRIM5 mRNA (PMID 32699268)
- [Air Pollutants results in increased abundance of [Acrolein co-treated with methacrylaldehyde co-treated with alpha-pinene co-treated with Ozone]] which results in increased oxidation of TRIM5 mRNA (PMID 32699268)
- [Acrolein co-treated with methacrylaldehyde co-treated with alpha-pinene co-treated with Ozone] results in increased expression of and results in increased oxidation of TRIO mRNA (PMID 32699268)
- [Air Pollutants results in increased abundance of [Acrolein co-treated with methacrylaldehyde co-treated with alpha-pinene co-treated with Ozone]] which results in increased expression of and results in increased oxidation of TRIO mRNA (PMID 32699268)
- [Acrolein co-treated with methacrylaldehyde co-treated with alpha-pinene co-treated with Ozone] results in increased expression of TRIP13 mRNA (PMID 32699268)
- [Air Pollutants results in increased abundance of [Acrolein co-treated with methacrylaldehyde co-treated with alpha-pinene co-treated with Ozone]] which results in increased expression of TRIP13 mRNA (PMID 32699268)
- [Acrolein co-treated with methacrylaldehyde co-treated with alpha-pinene co-treated with Ozone] results in increased expression of TRIQK mRNA (PMID 32699268)
- [Air Pollutants results in increased abundance of [Acrolein co-treated with methacrylaldehyde co-treated with alpha-pinene co-treated with Ozone]] which results in increased expression of TRIQK mRNA (PMID 32699268)
- [Acrolein co-treated with methacrylaldehyde co-treated with alpha-pinene co-treated with Ozone] results in increased oxidation of TRMT6 mRNA (PMID 32699268)
- [Air Pollutants results in increased abundance of [Acrolein co-treated with methacrylaldehyde co-treated with alpha-pinene co-treated with Ozone]] which results in increased oxidation of TRMT6 mRNA (PMID 32699268)
- [Acrolein co-treated with methacrylaldehyde co-treated with alpha-pinene co-treated with Ozone] results in decreased expression of TRMU mRNA (PMID 32699268)
- [Air Pollutants results in increased abundance of [Acrolein co-treated with methacrylaldehyde co-treated with alpha-pinene co-treated with Ozone]] which results in decreased expression of TRMU mRNA (PMID 32699268)
- [Acrolein co-treated with methacrylaldehyde co-treated with alpha-pinene co-treated with Ozone] results in increased oxidation of TRPM7 mRNA (PMID 32699268)
- [Air Pollutants results in increased abundance of [Acrolein co-treated with methacrylaldehyde co-treated with alpha-pinene co-treated with Ozone]] which results in increased oxidation of TRPM7 mRNA (PMID 32699268)
- [Acrolein co-treated with methacrylaldehyde co-treated with alpha-pinene co-treated with Ozone] results in increased expression of TRPT1 mRNA (PMID 32699268)
- [Air Pollutants results in increased abundance of [Acrolein co-treated with methacrylaldehyde co-treated with alpha-pinene co-treated with Ozone]] which results in increased expression of TRPT1 mRNA (PMID 32699268)
- [Acrolein co-treated with methacrylaldehyde co-treated with alpha-pinene co-treated with Ozone] results in decreased expression of and results in increased oxidation of TRRAP mRNA (PMID 32699268)
- [Air Pollutants results in increased abundance of [Acrolein co-treated with methacrylaldehyde co-treated with alpha-pinene co-treated with Ozone]] which results in decreased expression of and results in increased oxidation of TRRAP mRNA (PMID 32699268)
- [Acrolein co-treated with methacrylaldehyde co-treated with alpha-pinene co-treated with Ozone] results in increased oxidation of TSC1 mRNA (PMID 32699268)
- [Air Pollutants results in increased abundance of [Acrolein co-treated with methacrylaldehyde co-treated with alpha-pinene co-treated with Ozone]] which results in increased oxidation of TSC1 mRNA (PMID 32699268)
- [Acrolein co-treated with methacrylaldehyde co-treated with alpha-pinene co-treated with Ozone] results in increased expression of and results in increased oxidation of TSC2 mRNA (PMID 32699268)
- [Air Pollutants results in increased abundance of [Acrolein co-treated with methacrylaldehyde co-treated with alpha-pinene co-treated with Ozone]] which results in increased expression of and results in increased oxidation of TSC2 mRNA (PMID 32699268)
- [Acrolein co-treated with methacrylaldehyde co-treated with alpha-pinene co-treated with Ozone] results in increased expression of TSC22D1 mRNA (PMID 32699268)
- [Air Pollutants results in increased abundance of [Acrolein co-treated with methacrylaldehyde co-treated with alpha-pinene co-treated with Ozone]] which results in increased expression of TSC22D1 mRNA (PMID 32699268)
- [Acrolein co-treated with methacrylaldehyde co-treated with alpha-pinene co-treated with Ozone] results in increased oxidation of TSC22D4 mRNA (PMID 32699268)
- [Air Pollutants results in increased abundance of [Acrolein co-treated with methacrylaldehyde co-treated with alpha-pinene co-treated with Ozone]] which results in increased oxidation of TSC22D4 mRNA (PMID 32699268)
- [Acrolein co-treated with methacrylaldehyde co-treated with alpha-pinene co-treated with Ozone] results in increased oxidation of TSEN15 mRNA (PMID 32699268)
- [Air Pollutants results in increased abundance of [Acrolein co-treated with methacrylaldehyde co-treated with alpha-pinene co-treated with Ozone]] which results in increased oxidation of TSEN15 mRNA (PMID 32699268)
- [Acrolein co-treated with methacrylaldehyde co-treated with alpha-pinene co-treated with Ozone] results in decreased expression of TSNARE1 mRNA (PMID 32699268)
- [Air Pollutants results in increased abundance of [Acrolein co-treated with methacrylaldehyde co-treated with alpha-pinene co-treated with Ozone]] which results in decreased expression of TSNARE1 mRNA (PMID 32699268)
- [Acrolein co-treated with methacrylaldehyde co-treated with alpha-pinene co-treated with Ozone] results in increased oxidation of TSPAN4 mRNA (PMID 32699268)
- [Air Pollutants results in increased abundance of [Acrolein co-treated with methacrylaldehyde co-treated with alpha-pinene co-treated with Ozone]] which results in increased oxidation of TSPAN4 mRNA (PMID 32699268)
- [Acrolein co-treated with methacrylaldehyde co-treated with alpha-pinene co-treated with Ozone] results in increased oxidation of TSPAN5 mRNA (PMID 32699268)
- [Air Pollutants results in increased abundance of [Acrolein co-treated with methacrylaldehyde co-treated with alpha-pinene co-treated with Ozone]] which results in increased oxidation of TSPAN5 mRNA (PMID 32699268)
- [Acrolein co-treated with methacrylaldehyde co-treated with alpha-pinene co-treated with Ozone] results in increased oxidation of TST mRNA (PMID 32699268)
- [Air Pollutants results in increased abundance of [Acrolein co-treated with methacrylaldehyde co-treated with alpha-pinene co-treated with Ozone]] which results in increased oxidation of TST mRNA (PMID 32699268)
- [Acrolein co-treated with methacrylaldehyde co-treated with alpha-pinene co-treated with Ozone] results in increased oxidation of TSTD2 mRNA (PMID 32699268)
- [Air Pollutants results in increased abundance of [Acrolein co-treated with methacrylaldehyde co-treated with alpha-pinene co-treated with Ozone]] which results in increased oxidation of TSTD2 mRNA (PMID 32699268)
- [Acrolein co-treated with methacrylaldehyde co-treated with alpha-pinene co-treated with Ozone] results in increased oxidation of TTBK2 mRNA (PMID 32699268)
- [Air Pollutants results in increased abundance of [Acrolein co-treated with methacrylaldehyde co-treated with alpha-pinene co-treated with Ozone]] which results in increased oxidation of TTBK2 mRNA (PMID 32699268)
- [Acrolein co-treated with methacrylaldehyde co-treated with alpha-pinene co-treated with Ozone] results in increased oxidation of TTC31 mRNA (PMID 32699268)
- [Air Pollutants results in increased abundance of [Acrolein co-treated with methacrylaldehyde co-treated with alpha-pinene co-treated with Ozone]] which results in increased oxidation of TTC31 mRNA (PMID 32699268)
- [Acrolein co-treated with methacrylaldehyde co-treated with alpha-pinene co-treated with Ozone] results in decreased expression of TTLL5 mRNA (PMID 32699268)
- [Air Pollutants results in increased abundance of [Acrolein co-treated with methacrylaldehyde co-treated with alpha-pinene co-treated with Ozone]] which results in decreased expression of TTLL5 mRNA (PMID 32699268)
- [Acrolein co-treated with methacrylaldehyde co-treated with alpha-pinene co-treated with Ozone] results in decreased expression of TUBA1B mRNA (PMID 32699268)
- [Air Pollutants results in increased abundance of [Acrolein co-treated with methacrylaldehyde co-treated with alpha-pinene co-treated with Ozone]] which results in decreased expression of TUBA1B mRNA (PMID 32699268)
- [Acrolein co-treated with methacrylaldehyde co-treated with alpha-pinene co-treated with Ozone] results in decreased expression of TUBGCP2 mRNA (PMID 32699268)
- [Air Pollutants results in increased abundance of [Acrolein co-treated with methacrylaldehyde co-treated with alpha-pinene co-treated with Ozone]] which results in decreased expression of TUBGCP2 mRNA (PMID 32699268)
- [Acrolein co-treated with methacrylaldehyde co-treated with alpha-pinene co-treated with Ozone] results in decreased expression of TUFT1 mRNA (PMID 32699268)
- [Air Pollutants results in increased abundance of [Acrolein co-treated with methacrylaldehyde co-treated with alpha-pinene co-treated with Ozone]] which results in decreased expression of TUFT1 mRNA (PMID 32699268)
- [Acrolein co-treated with methacrylaldehyde co-treated with alpha-pinene co-treated with Ozone] results in decreased expression of and results in increased oxidation of TUG1 mRNA (PMID 32699268)
- [Air Pollutants results in increased abundance of [Acrolein co-treated with methacrylaldehyde co-treated with alpha-pinene co-treated with Ozone]] which results in decreased expression of and results in increased oxidation of TUG1 mRNA (PMID 32699268)
- [Acrolein co-treated with methacrylaldehyde co-treated with alpha-pinene co-treated with Ozone] results in increased oxidation of TVP23B mRNA (PMID 32699268)
- [Air Pollutants results in increased abundance of [Acrolein co-treated with methacrylaldehyde co-treated with alpha-pinene co-treated with Ozone]] which results in increased oxidation of TVP23B mRNA (PMID 32699268)
- [Acrolein co-treated with methacrylaldehyde co-treated with alpha-pinene co-treated with Ozone] results in decreased expression of and results in increased oxidation of TWNK mRNA (PMID 32699268)
- [Air Pollutants results in increased abundance of [Acrolein co-treated with methacrylaldehyde co-treated with alpha-pinene co-treated with Ozone]] which results in decreased expression of and results in increased oxidation of TWNK mRNA (PMID 32699268)
- [Acrolein co-treated with methacrylaldehyde co-treated with alpha-pinene co-treated with Ozone] results in increased oxidation of TXNL4B mRNA (PMID 32699268)
- [Air Pollutants results in increased abundance of [Acrolein co-treated with methacrylaldehyde co-treated with alpha-pinene co-treated with Ozone]] which results in increased oxidation of TXNL4B mRNA (PMID 32699268)
- [Acrolein co-treated with methacrylaldehyde co-treated with alpha-pinene co-treated with Ozone] results in increased oxidation of TXNRD1 mRNA (PMID 32699268)
- [Air Pollutants results in increased abundance of [Acrolein co-treated with methacrylaldehyde co-treated with alpha-pinene co-treated with Ozone]] which results in increased oxidation of TXNRD1 mRNA (PMID 32699268)
- [Acrolein co-treated with methacrylaldehyde co-treated with alpha-pinene co-treated with Ozone] results in increased oxidation of TXNRD3 mRNA (PMID 32699268)
- [Air Pollutants results in increased abundance of [Acrolein co-treated with methacrylaldehyde co-treated with alpha-pinene co-treated with Ozone]] which results in increased oxidation of TXNRD3 mRNA (PMID 32699268)
- [Acrolein co-treated with methacrylaldehyde co-treated with alpha-pinene co-treated with Ozone] results in increased expression of TYW1 mRNA (PMID 32699268)
- [Air Pollutants results in increased abundance of [Acrolein co-treated with methacrylaldehyde co-treated with alpha-pinene co-treated with Ozone]] which results in increased expression of TYW1 mRNA (PMID 32699268)
- [Acrolein co-treated with methacrylaldehyde co-treated with alpha-pinene co-treated with Ozone] results in decreased expression of U2AF1 mRNA (PMID 32699268)
- [Air Pollutants results in increased abundance of [Acrolein co-treated with methacrylaldehyde co-treated with alpha-pinene co-treated with Ozone]] which results in decreased expression of U2AF1 mRNA (PMID 32699268)
- [Acrolein co-treated with methacrylaldehyde co-treated with alpha-pinene co-treated with Ozone] results in increased oxidation of UACA mRNA (PMID 32699268)
- [Air Pollutants results in increased abundance of [Acrolein co-treated with methacrylaldehyde co-treated with alpha-pinene co-treated with Ozone]] which results in increased oxidation of UACA mRNA (PMID 32699268)
- [Acrolein co-treated with methacrylaldehyde co-treated with alpha-pinene co-treated with Ozone] results in increased oxidation of UAP1 mRNA (PMID 32699268)
- [Air Pollutants results in increased abundance of [Acrolein co-treated with methacrylaldehyde co-treated with alpha-pinene co-treated with Ozone]] which results in increased oxidation of UAP1 mRNA (PMID 32699268)
- [Acrolein co-treated with methacrylaldehyde co-treated with alpha-pinene co-treated with Ozone] results in increased oxidation of UBAC1 mRNA (PMID 32699268)
- [Air Pollutants results in increased abundance of [Acrolein co-treated with methacrylaldehyde co-treated with alpha-pinene co-treated with Ozone]] which results in increased oxidation of UBAC1 mRNA (PMID 32699268)
- [Acrolein co-treated with methacrylaldehyde co-treated with alpha-pinene co-treated with Ozone] results in decreased expression of UBALD1 mRNA (PMID 32699268)
- [Air Pollutants results in increased abundance of [Acrolein co-treated with methacrylaldehyde co-treated with alpha-pinene co-treated with Ozone]] which results in decreased expression of UBALD1 mRNA (PMID 32699268)
- [Acrolein co-treated with methacrylaldehyde co-treated with alpha-pinene co-treated with Ozone] results in decreased expression of and results in increased oxidation of UBE2D3 mRNA (PMID 32699268)
- [Air Pollutants results in increased abundance of [Acrolein co-treated with methacrylaldehyde co-treated with alpha-pinene co-treated with Ozone]] which results in decreased expression of and results in increased oxidation of UBE2D3 mRNA (PMID 32699268)
- [Acrolein co-treated with methacrylaldehyde co-treated with alpha-pinene co-treated with Ozone] results in decreased expression of UBE2V1 mRNA (PMID 32699268)
- [Air Pollutants results in increased abundance of [Acrolein co-treated with methacrylaldehyde co-treated with alpha-pinene co-treated with Ozone]] which results in decreased expression of UBE2V1 mRNA (PMID 32699268)
- [Acrolein co-treated with methacrylaldehyde co-treated with alpha-pinene co-treated with Ozone] results in decreased expression of UBE3A mRNA (PMID 32699268)
- [Air Pollutants results in increased abundance of [Acrolein co-treated with methacrylaldehyde co-treated with alpha-pinene co-treated with Ozone]] which results in decreased expression of UBE3A mRNA (PMID 32699268)
- [Acrolein co-treated with methacrylaldehyde co-treated with alpha-pinene co-treated with Ozone] results in increased oxidation of UBFD1 mRNA (PMID 32699268)
- [Air Pollutants results in increased abundance of [Acrolein co-treated with methacrylaldehyde co-treated with alpha-pinene co-treated with Ozone]] which results in increased oxidation of UBFD1 mRNA (PMID 32699268)
- [Acrolein co-treated with methacrylaldehyde co-treated with alpha-pinene co-treated with Ozone] results in decreased expression of UBN1 mRNA (PMID 32699268)
- [Air Pollutants results in increased abundance of [Acrolein co-treated with methacrylaldehyde co-treated with alpha-pinene co-treated with Ozone]] which results in decreased expression of UBN1 mRNA (PMID 32699268)
- [Acrolein co-treated with methacrylaldehyde co-treated with alpha-pinene co-treated with Ozone] results in increased oxidation of UBP1 mRNA (PMID 32699268)
- [Air Pollutants results in increased abundance of [Acrolein co-treated with methacrylaldehyde co-treated with alpha-pinene co-treated with Ozone]] which results in increased oxidation of UBP1 mRNA (PMID 32699268)
- [Acrolein co-treated with methacrylaldehyde co-treated with alpha-pinene co-treated with Ozone] results in increased expression of UGP2 mRNA (PMID 32699268)
- [Air Pollutants results in increased abundance of [Acrolein co-treated with methacrylaldehyde co-treated with alpha-pinene co-treated with Ozone]] which results in increased expression of UGP2 mRNA (PMID 32699268)
- [Acrolein co-treated with methacrylaldehyde co-treated with alpha-pinene co-treated with Ozone] results in decreased expression of and results in increased oxidation of UHMK1 mRNA (PMID 32699268)
- [Air Pollutants results in increased abundance of [Acrolein co-treated with methacrylaldehyde co-treated with alpha-pinene co-treated with Ozone]] which results in decreased expression of and results in increased oxidation of UHMK1 mRNA (PMID 32699268)
- [Acrolein co-treated with methacrylaldehyde co-treated with alpha-pinene co-treated with Ozone] results in increased oxidation of UHRF1 mRNA (PMID 32699268)
- [Air Pollutants results in increased abundance of [Acrolein co-treated with methacrylaldehyde co-treated with alpha-pinene co-treated with Ozone]] which results in increased oxidation of UHRF1 mRNA (PMID 32699268)
- [Acrolein co-treated with methacrylaldehyde co-treated with alpha-pinene co-treated with Ozone] results in increased expression of UIMC1 mRNA (PMID 32699268)
- [Air Pollutants results in increased abundance of [Acrolein co-treated with methacrylaldehyde co-treated with alpha-pinene co-treated with Ozone]] which results in increased expression of UIMC1 mRNA (PMID 32699268)
- [Acrolein co-treated with methacrylaldehyde co-treated with alpha-pinene co-treated with Ozone] results in increased oxidation of UNC13D mRNA (PMID 32699268)
- [Air Pollutants results in increased abundance of [Acrolein co-treated with methacrylaldehyde co-treated with alpha-pinene co-treated with Ozone]] which results in increased oxidation of UNC13D mRNA (PMID 32699268)
- [Acrolein co-treated with methacrylaldehyde co-treated with alpha-pinene co-treated with Ozone] results in increased oxidation of UNC5D mRNA (PMID 32699268)
- [Air Pollutants results in increased abundance of [Acrolein co-treated with methacrylaldehyde co-treated with alpha-pinene co-treated with Ozone]] which results in increased oxidation of UNC5D mRNA (PMID 32699268)
- [Acrolein co-treated with methacrylaldehyde co-treated with alpha-pinene co-treated with Ozone] results in increased oxidation of UPRT mRNA (PMID 32699268)
- [Air Pollutants results in increased abundance of [Acrolein co-treated with methacrylaldehyde co-treated with alpha-pinene co-treated with Ozone]] which results in increased oxidation of UPRT mRNA (PMID 32699268)
- [Acrolein co-treated with methacrylaldehyde co-treated with alpha-pinene co-treated with Ozone] results in increased oxidation of UQCRC1 mRNA (PMID 32699268)
- [Air Pollutants results in increased abundance of [Acrolein co-treated with methacrylaldehyde co-treated with alpha-pinene co-treated with Ozone]] which results in increased oxidation of UQCRC1 mRNA (PMID 32699268)
- [Acrolein co-treated with methacrylaldehyde co-treated with alpha-pinene co-treated with Ozone] results in increased oxidation of UQCRC2 mRNA (PMID 32699268)
- [Air Pollutants results in increased abundance of [Acrolein co-treated with methacrylaldehyde co-treated with alpha-pinene co-treated with Ozone]] which results in increased oxidation of UQCRC2 mRNA (PMID 32699268)
- [Acrolein co-treated with methacrylaldehyde co-treated with alpha-pinene co-treated with Ozone] results in increased oxidation of USP11 mRNA (PMID 32699268)
- [Air Pollutants results in increased abundance of [Acrolein co-treated with methacrylaldehyde co-treated with alpha-pinene co-treated with Ozone]] which results in increased oxidation of USP11 mRNA (PMID 32699268)
- [Acrolein co-treated with methacrylaldehyde co-treated with alpha-pinene co-treated with Ozone] results in decreased expression of and results in increased oxidation of USP19 mRNA (PMID 32699268)
- [Air Pollutants results in increased abundance of [Acrolein co-treated with methacrylaldehyde co-treated with alpha-pinene co-treated with Ozone]] which results in decreased expression of and results in increased oxidation of USP19 mRNA (PMID 32699268)
- [Acrolein co-treated with methacrylaldehyde co-treated with alpha-pinene co-treated with Ozone] results in increased oxidation of USP21 mRNA (PMID 32699268)
- [Air Pollutants results in increased abundance of [Acrolein co-treated with methacrylaldehyde co-treated with alpha-pinene co-treated with Ozone]] which results in increased oxidation of USP21 mRNA (PMID 32699268)
- [Acrolein co-treated with methacrylaldehyde co-treated with alpha-pinene co-treated with Ozone] results in decreased expression of and results in increased oxidation of USP22 mRNA (PMID 32699268)
- [Air Pollutants results in increased abundance of [Acrolein co-treated with methacrylaldehyde co-treated with alpha-pinene co-treated with Ozone]] which results in decreased expression of and results in increased oxidation of USP22 mRNA (PMID 32699268)
- [Acrolein co-treated with methacrylaldehyde co-treated with alpha-pinene co-treated with Ozone] results in increased oxidation of USP25 mRNA (PMID 32699268)
- [Air Pollutants results in increased abundance of [Acrolein co-treated with methacrylaldehyde co-treated with alpha-pinene co-treated with Ozone]] which results in increased oxidation of USP25 mRNA (PMID 32699268)
- [Acrolein co-treated with methacrylaldehyde co-treated with alpha-pinene co-treated with Ozone] results in increased oxidation of USP39 mRNA (PMID 32699268)
- [Air Pollutants results in increased abundance of [Acrolein co-treated with methacrylaldehyde co-treated with alpha-pinene co-treated with Ozone]] which results in increased oxidation of USP39 mRNA (PMID 32699268)
- [Acrolein co-treated with methacrylaldehyde co-treated with alpha-pinene co-treated with Ozone] results in increased oxidation of USP40 mRNA (PMID 32699268)
- [Air Pollutants results in increased abundance of [Acrolein co-treated with methacrylaldehyde co-treated with alpha-pinene co-treated with Ozone]] which results in increased oxidation of USP40 mRNA (PMID 32699268)
- [Acrolein co-treated with methacrylaldehyde co-treated with alpha-pinene co-treated with Ozone] results in increased oxidation of USP45 mRNA (PMID 32699268)
- [Air Pollutants results in increased abundance of [Acrolein co-treated with methacrylaldehyde co-treated with alpha-pinene co-treated with Ozone]] which results in increased oxidation of USP45 mRNA (PMID 32699268)
- [Acrolein co-treated with methacrylaldehyde co-treated with alpha-pinene co-treated with Ozone] results in increased oxidation of UTP14C mRNA (PMID 32699268)
- [Air Pollutants results in increased abundance of [Acrolein co-treated with methacrylaldehyde co-treated with alpha-pinene co-treated with Ozone]] which results in increased oxidation of UTP14C mRNA (PMID 32699268)
- [Acrolein co-treated with methacrylaldehyde co-treated with alpha-pinene co-treated with Ozone] results in decreased expression of VANGL1 mRNA (PMID 32699268)
- [Air Pollutants results in increased abundance of [Acrolein co-treated with methacrylaldehyde co-treated with alpha-pinene co-treated with Ozone]] which results in decreased expression of VANGL1 mRNA (PMID 32699268)
- [Acrolein co-treated with methacrylaldehyde co-treated with alpha-pinene co-treated with Ozone] results in decreased expression of VAPA mRNA (PMID 32699268)
- [Air Pollutants results in increased abundance of [Acrolein co-treated with methacrylaldehyde co-treated with alpha-pinene co-treated with Ozone]] which results in decreased expression of VAPA mRNA (PMID 32699268)
- [Acrolein co-treated with methacrylaldehyde co-treated with alpha-pinene co-treated with Ozone] results in increased oxidation of VAT1 mRNA (PMID 32699268)
- [Air Pollutants results in increased abundance of [Acrolein co-treated with methacrylaldehyde co-treated with alpha-pinene co-treated with Ozone]] which results in increased oxidation of VAT1 mRNA (PMID 32699268)
- [Acrolein co-treated with methacrylaldehyde co-treated with alpha-pinene co-treated with Ozone] results in increased expression of VCF1 mRNA (PMID 32699268)
- [Air Pollutants results in increased abundance of [Acrolein co-treated with methacrylaldehyde co-treated with alpha-pinene co-treated with Ozone]] which results in increased expression of VCF1 mRNA (PMID 32699268)
- [Acrolein co-treated with methacrylaldehyde co-treated with alpha-pinene co-treated with Ozone] results in increased expression of VCL mRNA (PMID 32699268)
- [Air Pollutants results in increased abundance of [Acrolein co-treated with methacrylaldehyde co-treated with alpha-pinene co-treated with Ozone]] which results in increased expression of VCL mRNA (PMID 32699268)
- [Acrolein co-treated with methacrylaldehyde co-treated with alpha-pinene co-treated with Ozone] results in decreased expression of VEGFA mRNA (PMID 32699268)
- [Air Pollutants results in increased abundance of [Acrolein co-treated with methacrylaldehyde co-treated with alpha-pinene co-treated with Ozone]] which results in decreased expression of VEGFA mRNA (PMID 32699268)
- [Acrolein co-treated with methacrylaldehyde co-treated with alpha-pinene co-treated with Ozone] results in increased expression of VMA21 mRNA (PMID 32699268)
- [Air Pollutants results in increased abundance of [Acrolein co-treated with methacrylaldehyde co-treated with alpha-pinene co-treated with Ozone]] which results in increased expression of VMA21 mRNA (PMID 32699268)
- [Acrolein co-treated with methacrylaldehyde co-treated with alpha-pinene co-treated with Ozone] results in increased oxidation of VOPP1 mRNA (PMID 32699268)
- [Air Pollutants results in increased abundance of [Acrolein co-treated with methacrylaldehyde co-treated with alpha-pinene co-treated with Ozone]] which results in increased oxidation of VOPP1 mRNA (PMID 32699268)
- [Acrolein co-treated with methacrylaldehyde co-treated with alpha-pinene co-treated with Ozone] results in increased expression of and results in increased oxidation of VPS28 mRNA (PMID 32699268)
- [Air Pollutants results in increased abundance of [Acrolein co-treated with methacrylaldehyde co-treated with alpha-pinene co-treated with Ozone]] which results in increased expression of and results in increased oxidation of VPS28 mRNA (PMID 32699268)
